# PLA1A, phospholipase A1 member A (Homo sapiens)

Lipid-related gene in the LIPID MAPS Proteome Database (LMP006631). Gene ID 51365. UniProt Q53H76, G5E9W0.

Synonyms: PS-PLA1; PSPLA1
Map Location: 3q13.13-q13.2
EC Number: 3.1.1.-
Summary: The protein encoded by this gene is a phospholipase that hydrolyzes fatty acids at the sn-1 position of phosphatidylserine and 1-acyl-2-lysophosphatidylserine. This secreted protein hydrolyzes phosphatidylserine in liposomes. Three transcript variants encoding different isoforms have been found for this gene.[provided by RefSeq, May 2011]
Function: Hydrolyzes the ester bond at the sn-1 position of glycerophospholipids and produces 2-acyl lysophospholipids. Hydrolyzes phosphatidylserine (PS) in the form of liposomes and 1- acyl-2 lysophosphatidylserine (lyso-PS), but not triolein, phosphatidylcholine (PC), phosphatidylethanolamine (PE), phosphatidic acid (PA) or phosphatidylinositol (PI). Isoform 2 hydrolyzes lyso-PS but not PS. Hydrolysis of lyso-PS in peritoneal mast cells activated by receptors for IgE leads to stimulate histamine production.
Similarity: Belongs to the AB hydrolase superfamily. Lipase family.
Subcellular Location: Secreted .
Tissue Specificity: Widely expressed. Expressed in placenta, prostate and liver. Weakly or not expressed in skin, leukocytes, platelets, colon, spleen, lung, muscle and kidney.
KEGG pathways: Ras signaling pathway
GO function: phosphatidylcholine 1-acylhydrolase activity (TAS)
GO process: lipid catabolic process (IEA); lipid metabolic process (TAS); phosphatidylserine metabolic process (TAS)
GO component: extracellular vesicular exosome (IDA)
Domains: Alpha/Beta hydrolase fold; Lipase, N-terminal; Lipoprotein_lipase_LIPH; Triacylglycerol lipase family